arsenate detoxification II

Organisms with evidence: Staphylococcus aureus
Source: MetaCyc
The source copy stores no step order; order and directions below are inferred from shared metabolites.

Identifier: PWY-8101
Pathway class: Arsenate Detoxification
Expected taxonomic range: Archaea; Pseudomonadota; Bacillota
Key reactions: cytoplasmic arsenate reductase

Reaction steps:
1. arsenate + a reduced thioredoxin + 2 H+ => arsenous acid + an oxidized thioredoxin + H2O (EC 1.20.4.4; RXN-10737)
   enzyme: cytoplasmic arsenate reductase [Staphylococcus aureus], encoded by arsC (P0A006); inhibited by antimonite, tellurite, arsenite; located in cytosol
2. ATP + arsenous acid + H2O => ADP + arsenous acid [out] + phosphate + H+ (EC 7.3.2.7; 3.6.3.16-RXN)
   enzyme: Tolc-MacAB ABC-type transporter, gene not recorded

Genes (1): arsC
